ModelSEED model template for microbial. Each reaction is followed by the functional roles that bring it into a model.

2 Putrescine <=> NH3 + Homospermidine (rxn00015; conditional)
H2O + NAD + L-Lysine <=> NADH + NH3 + H+ + Allysine (rxn00309; conditional)
Allysine => H2O + H+ + delta1-Piperideine-6-L-carboxylate (rxn01664; conditional)
S-Adenosyl-L-methionine + Putrescine <=> S-Adenosyl-homocysteine + H+ + N-Methylputrescine (rxn00854; conditional)
O2 + N-Methylputrescine <=> NH3 + H2O2 + 1-Methylpyrrolinium (rxn02828; conditional)
H2O + Atropine <=> H+ + Tropine + Tropate (rxn02542; conditional)
NADP + Tropine <=> NADPH + H+ + Tropinone (rxn02033; conditional)
  requires: tropinone reductase I (EC 1.1.1.206)
NADPH + H+ + Tropinone <=> NADP + Pseudotropine (rxn04565; conditional)
  requires: tropinone reductase II (EC 1.1.1.236)
Acetyl-CoA + Pseudotropine <=> CoA + Acetylpseudotropine (rxn14287; conditional)
H2O + Cocaine <=> H+ + Benzoate + Methyl ecgonine (rxn04559; conditional)
H2O + Methyl ecgonine <=> H+ + Methanol + Ecgonine (rxn04560; gapfilling)
Ecgonine <=> Pseudoecgonine (rxn04561; conditional)
H2O + O2 + Cadaverine <=> NH3 + H2O2 + 5-Aminopentanal (rxn04571; conditional)
5-Aminopentanal <=> H2O + Piperideine (rxn04572; gapfilling)
CO2 + Anabasine <=> H+ + Niacin + Piperideine (rxn03477; gapfilling)
NADPH + O2 + H+ + Senecionine <=> H2O + NADP + Senecionine N-oxide (rxn05101; conditional)
PLCT + (E)-Cinnamoyl-CoA <=> H+ + (E)-Cinnamate + (R)-Phenyllactyl-CoA (rxn07603; conditional)
H2O + (E)-Cinnamate <=> Tropate (rxn04575; gapfilling)
Littorine <=> Daturine (rxn12081; gapfilling)
O2 + 2-Oxoglutarate + Daturine <=> CO2 + Succinate + (6S)-Hydroxyhyoscyamine (rxn02702; conditional)
O2 + 2-Oxoglutarate + (6S)-Hydroxyhyoscyamine <=> H2O + CO2 + Succinate + H+ + Scopolamine (rxn02654; conditional)
O2 + 2-Oxoglutarate + Anisodamine => H2O + CO2 + Succinate + H+ + Scopolamine (rxn15422; gapfilling)
Nicotine => (+)-Nornicotine (rxn15637; gapfilling)
Anatalline => (-)-Anabasine (rxn15638; gapfilling)
H+ + Niacin + 3,6-Dihydropyridine <=> CO2 + Anatabine (rxn15639; gapfilling)
4 Pyruvate + 3 Cadaverine <=> 3 H2O + 4 L-Alanine + H+ + 17-Oxosparteine (rxn15918; gapfilling)
17-Oxosparteine <=> Lupanine (rxn15919; gapfilling)
Lupanine => 13-Hydroxylupinine (rxn15920; gapfilling)
13-Hydroxylupinine + Tiglyl-CoA <=> CoA + (+)-13alpha-Tigloyloxylupanine (rxn02935; conditional)
3,6-Dihydropyridine => 3,6-Dihydronicotinic acid (rxn15921; gapfilling)
Piperidine + (E,E)-Piperoyl-CoA <=> CoA + H+ + Piperine (rxn02805; conditional)
H2O + Acetoacetyl-CoA + Piperideine <=> CoA + CO2 + Pelletierine (rxn03478; gapfilling)
Piperideine + Pelletierine <=> Anapheline (rxn03479; gapfilling)
Acetyl-CoA + Tropine <=> CoA + Acetyltropine (rxn14332; conditional)
CO2 + (-)-Anabasine <=> H+ + Niacin + Piperideine (rxn15519; gapfilling)
Piperidine => 2 H+ + Piperideine (rxn15922; gapfilling)

These steps belong to the pathway Tropane, piperidine and pyridine alkaloid biosynthesis.